BCL2L11: innate immunity interactions
Curated in InnateDB. Organism: Homo sapiens.

- DYNLL1 physically interacts with BCL2L11 (physical interaction). coimmunoprecipitation, kidney cell line, PMID 12591950; pull down, PMID 14561217; pull down, PMID 15193260; x-ray crystallography, PMID 11178896; affinity chromatography technology, PMID 15897869
- MCL1 interacts with BCL2L11 (physical association). anti bait coimmunoprecipitation, PMID 17525735; coimmunoprecipitation, T cell, T-lymphocyte cell line, PMID 15014070; affinity chromatography technology, PMID 15694340; affinity chromatography technology, PMID 20074640; affinity chromatography technology, PMID 19622586; anti tag coimmunoprecipitation, PMID 16213503; affinity chromatography technology, PMID 19148187; affinity chromatography technology, PMID 19150432; affinity chromatography technology, PMID 15989957; affinity chromatography technology, PMID 21507240
- Phosphorylation of BCL2L11 by Mapk1 (phosphorylation reaction; Mapk1 as enzyme, BCL2L11 as enzyme target). in-gel kinase assay, PMID 16282323
- Phosphorylation of BCL2L11 by AKT1 (phosphorylation reaction; AKT1 as enzyme, BCL2L11 as enzyme target). in-gel kinase assay, PMID 16282323
- Phosphorylation of BCL2L11 by MAPK8 (phosphorylation; MAPK8 as enzyme, BCL2L11 as enzyme target). in-gel kinase assay, PMID 12591950